Automatic matches of the figure's words to Homo sapiens gene names (unchecked): TNF, GSK3B, CTNNB1, MYC, PCNA

Caption: Effect of physical activity and obesity on the growth and development of colon carcinogenesis. Vigorous physical activity had been shown to induce the production of reactive oxygen species (ROS) leading to DNA-adduct formation, potentially affecting the initiation of colorectal cancer (CRC). Alternatively, moderate physical exercise has been shown to induce an innate immune response through IL-6 receptor activation and downstream protein up regulation. This adaptive immune response protects the organisms against chronic inflammatory conditions, which are known to increase the risk of CRC development. Further, moderate physical activity has been shown to inhibit the expression of other inflammatory mediators, such as iNOS, which may play a role in chronic inflammatory conditions. Moderate physical activity has been also shown to alter specific hormones that are related to appetite and satiety signals; these hormones include YY, GLP-1, and PP, all of which are involved in glycogen secretion. Practicing moderate physical activity also results in the up regulation of superoxide dismutase (SOD); this enzyme further activates detoxification pathways via up regulation of the Nrf2 proteins and GSTs enzymes. Additionally, SOD inhibits PPAR-α leading to the reduced expression of VEGF, which is involved in the promotion and progression of CRC. Obesity is a result of an energy imbalance that results in aberrant activation of various receptor proteins involved in inflammation, proliferation, and hormone regulation. This abnormal activation creates an environment that is chronically inflamed and can result in the initiation, promotion and progression of CRC. One of the major inflammatory mediators is TNF-α, which is activated at the cell membrane, resulting in downstream protein cascade activation. TNF-α activation can result in induction of NFκB and COX-2 signaling which initiates an inflammatory response. Additionally, the TNF-α receptor pathway can trigger activation of the GSK3β enzyme; this enzyme regulates numerous proteins, including β-catenin and NFκB. β-catenin further regulates other proteins that are involved CRC development; these proteins include C-myc, cyclin D, and VEGF, which are involved in oncogene signaling, cell cycle regulation, and metastatic development. Adiponectin is another factor that is highly expressed in obese individuals, which has been shown to increase glucose uptake and fatty acid oxidation; once the adiponectin receptor is activated it results in PKA kinase upregulation, which further inhibits NFκB in adipocytes. This inhibition ultimately leads to down regulation of cell adhesion molecules that are important regulators of CRC promotion and progression. Insulin signaling is another important pathway that is chronically up regulated in obese individuals; binding of insulin to its receptor triggers a conformational change that results in the activation of downstream kinase targets such as, PI3K. PI3K has the ability to trigger PKB kinase activation, which ultimately results in increased glycogen secretion and decreased gluconeogenesis; alternatively PI3K can activate the JAK protein kinase, which plays a role in immune function and inflammatory responses. Another factor that has been shown to activate the JAK protein is leptin; this factor is secreted from adipose tissue and in addition to activating JAK it has also been shown to activate the MAPK signaling cascade. Furthermore, both JAK and MAPK signaling pathways are involved in the regulation of proliferative and metastatic associated molecules, such as PCNA and VEGF; both of which are important regulators of CRC promotion and progression. The illustration also denotes the modulatory role of lifestyle interventions at various levels on these aberrant signaling pathways. The photographs of lifestyle interventions were sourced and adapted from http://www.freedigitalphotos.net/.
Paper: Identifying Molecular Targets of Lifestyle Modifications in Colon Cancer Prevention. Molly M. Derry, et al. Front Oncol. 2013;3:119. PMC3653120, F4
Pathway figure: Effect of physical activity and obesity on the growth and development of colon carcinogenesis
